PGM2: innate immunity interactions
Curated in InnateDB. Organism: Homo sapiens.

PGM2 interacts with EGR1 (physical association; PGM2 dna). chromatin immunoprecipitation assay, prostate cancer cell line, PMID 19032775